Possible Homo sapiens genes, matched automatically to the figure's text: IL6, IL6R, JAK2, STAT3, JAK1, TYK2, SRC

Caption: Potential mechanisms of interaction between IL-6 and TGFβ leading to fibrosis in SSc. (1) Inflammatory macrophage-produced IL-6 enhances fibrogenic macrophage function (potential TCZ target). (2) IL-6 induces TGFβ production and enhances its signalling in fibroblasts (potential TCZ target). (3) TGFβ enhances IL-6 production by fibroblasts. (4) IL-6 directly activates fibroblasts to produce profibrotic proteins such as Col1 (potential TCZ target). (5) TGFβ directly induces fibroblast differentiation into myofibroblasts. (6) Intracellularly, IL-6 classic signalling and TGFβ alternative signalling converge towards the activation of STAT3 (STAT3 → P-STAT3) resulting in aberrant expression of STAT3-dependent genes. αSMA, alpha-smooth muscle actin; Col1, collagen alpha 1; CTGF, connective tissue growth factor; ECM, extracellular matrix; GF, growth factor; IL-6, interleukin-6; JAK, Janus-activated kinase; JNK, Jun N-terminal kinase; P-STAT, phosphorylated STAT; STAT, signal transducer and activator of transcription; TGFβ, transforming growth factor beta; TGFβR, transforming growth factor beta receptor; TYK, tyrosine kinase.
Paper: Therapeutic interleukin-6 blockade reverses transforming growth factor-beta pathway activation in dermal fibroblasts: insights from the faSScinate clinical trial in systemic sclerosis. Christopher P Denton, et al. Ann Rheum Dis. 2018 Sep;77(9):1362-1371. PMC6104680, F6
Pathway figure: Mechanisms of interaction between IL-6 and TGFB leading to fibrosis in SSc
